Pathway figure: Proposed AI-assisted cardiovascular screening pathway for athletes
Paper: Artificial Intelligence in Sports Cardiology: Advancing Cardiovascular Screening and Diagnosis. Alexander Muacevic, et al. Cureus. 2026 Feb 24;18(2). PMC13019656, F1

Caption: This figure is an original illustration created by the authors for the current study using Canva (Sydney, Australia) and Adobe Photoshop (Adobe, San Jose, CA)
